MNXR186006: reaction in the MetaNetX namespace

Reaction: glutathione + RH + CPD-20938 = R-S-Glutathione
Not balanced or not checked.
EC numbers: 2.5.1.cf

The same reaction in each source database:
- ModelSEED rxn44925: GSH + RH + CPD-20938 = H+ + R-S-Glutathione
